Organism: Mus musculus
Source: MouseCyc (gene list; steps from MetaCyc)

Reaction steps:
1. L-cysteine + 2-oxoglutarate <=> 2-oxo-3-sulfanylpropanoate + L-glutamate (EC 2.6.1.3)
2. 2-oxo-3-sulfanylpropanoate + a reduced thioredoxin => pyruvate + hydrogen sulfide + an oxidized thioredoxin (EC 2.8.1.2)

Genes (1): Mpst

The pathway described above is: L-cysteine degradation III

Identifier: PWY-5329
Synonyms: hydrogen sulfide biosynthesis I
Pathway class: L-cysteine Degradation; Hydrogen Sulfide Biosynthesis
Linked pathways: pyruvate -> pyruvate decarboxylation to acetyl CoA I
Expected taxonomic range: Bacteria; Mammalia
